A drug

## Properties
Formula: C19H29NO5. HCl
Exact mass: 387.1813
Mol weight: 387.8982

## Efficacy
Antiglaucoma, Adrenergic receptor agonist

## Targets
ADRA1
ADRA2
ADRB

## Pathways of the targets
Neuroactive ligand-receptor interaction (hsa04080)
Vascular smooth muscle contraction (hsa04270)

## Interactions
Drug interaction

## Class
Cardiovascular agent
DG01456  Adrenergic receptor agonist
DG01450  alpha-Adrenergic receptor agonist
DG01448  alpha1-Adrenergic receptor agonist
DG01449  alpha2-Adrenergic receptor agonist
DG01455  beta-Adrenergic receptor agonist
DG01451  beta1-Adrenergic receptor agonist
DG01452  beta2-Adrenergic receptor agonist
DG01453  beta3-Adrenergic receptor agonist
DG01951  Catecholamine adrenergic receptor agonist
DG01466  Adrenergic receptor antagonist
DG01464  beta-Adrenergic receptor antagonist
DG01461  beta1-Adrenergic receptor antagonist

Name of this drug: Dipivefrin hydrochloride (JAN/USP)
KEGG drug D01017
Also called: Propine (TN)

## Classification
Anatomical Therapeutic Chemical (ATC) classification > S SENSORY ORGANS > S01 OPHTHALMOLOGICALS > S01E ANTIGLAUCOMA PREPARATIONS AND MIOTICS > S01EA Sympathomimetics in glaucoma therapy > S01EA02 Dipivefrine
Therapeutic category of drugs in Japan > 1  Agents affecting nervous system and sensory organs > 13  Agents affecting sensory organs > 131  Ophthalmic agents > 1311  Mydriatic agents
Target-based classification of drugs > G Protein-coupled receptors > Rhodopsin family > Adrenaline > ADRA1
Target-based classification of drugs > G Protein-coupled receptors > Rhodopsin family > Adrenaline > ADRA2
Target-based classification of drugs > G Protein-coupled receptors > Rhodopsin family > Adrenaline > ADRB
Prodrugs [br08324.html]

## Comment
Active form of prodrug: Adrenaline (Epinephrine)
Catecholamine derivative
Therapeutic category: 1311
ATC code: S01EA02
Chemical structure group: DG01129
Product (DG01129): D01017<JP>

## Cross-references
CAS: 64019-93-8
PubChem: 7848080
ChEBI: 4647
ChEMBL: CHEMBL1200833
LigandBox: D01017
NIKKAJI: J349.610D
